FRMD8: innate immunity interactions
Curated in InnateDB. Organism: Homo sapiens.

IKBKG interacts with FRMD8 (physical association). protein array, PMID 20098747